Left side:
- N-dodecanoylethanolamine [N-(dodecanoyl)ethanolamine]: CHEBI:85263; formula C14H29NO2, charge 0; SMILES CCCCCCCCCCCC(=O)NCCO
- H2O [water]: CHEBI:15377; formula H2O, charge 0; SMILES O
Right side:
- dodecanoate: CHEBI:18262; formula C12H23O2, charge -1; SMILES CCCCCCCCCCCC(=O)[O-]
- ethanolamine [ethanolaminium(1+)]: CHEBI:57603; formula C2H8NO, charge 1; SMILES [NH3+]CCO
Reaction SMILES (left to right): CCCCCCCCCCCC(=O)NCCO.[H]O[H]>>CCCCCCCCCCCC(=O)[O-].[NH3+]CCO
Status: approved, chemically balanced.

Enzymes curated in Swiss-Prot (16 proteins, 13 organisms):
- Arabidopsis thaliana (Mouse-ear cress): FAAH, Fatty acid amide hydrolase (Q7XJJ7; physiological direction left-to-right; experimental; PMID:12824167, PMID:16624618, PMID:16880402)
- Homo sapiens (Human): NAAA, N-acylethanolamine-hydrolyzing acid amidase (Q02083; physiological direction left-to-right; experimental; PMID:15655246); ASAH1, Acid ceramidase (Q13510; physiological direction left-to-right; experimental; PMID:15655246)
- Oryza sativa subsp. japonica (Rice): FAAH, Fatty acid amide hydrolase (Q0JFH7; physiological direction left-to-right; experimental; PMID:16624618)
- Balaenoptera acutorostrata scammoni (North Pacific minke whale) (Balaenoptera davidsoni): ASAH1, Acid ceramidase (A0A383ZFX3; physiological direction left-to-right; by similarity)
- Bos taurus (Bovine): ASAH1, Acid ceramidase (Q17QB3; physiological direction left-to-right; by similarity)
- Cavia porcellus (Guinea pig): NAAA, N-acylethanolamine-hydrolyzing acid amidase (H0VCJ6; physiological direction left-to-right; by similarity)
- Heterocephalus glaber (Naked mole rat): ASAH1, Acid ceramidase (A0A0P6JG37; by similarity)
- Macaca fascicularis (Crab-eating macaque) (Cynomolgus monkey): ASAH1, Acid ceramidase (Q60HH4; physiological direction left-to-right; by similarity)
- Mus musculus (Mouse): Naaa, N-acylethanolamine-hydrolyzing acid amidase (Q9D7V9; physiological direction left-to-right; by similarity); Asah1, Acid ceramidase (Q9WV54; physiological direction left-to-right; by similarity)
- Oryctolagus cuniculus (Rabbit): NAAA, N-acylethanolamine-hydrolyzing acid amidase (G1T7U7; physiological direction left-to-right; by similarity)
- Oryza sativa subsp. indica (Rice): FAAH, Fatty acid amide hydrolase (Q01N44; physiological direction left-to-right; by similarity)
- Pan troglodytes (Chimpanzee): ASAH1, Acid ceramidase (A5A6P2; physiological direction left-to-right; by similarity)
- Rattus norvegicus (Rat): Naaa, N-acylethanolamine-hydrolyzing acid amidase (Q5KTC7; physiological direction left-to-right; by similarity); Asah1, Acid ceramidase (Q6P7S1; physiological direction left-to-right; by similarity)

Literature: PMID:12824167, PMID:15655246

These participants make up RHEA:45456: N-dodecanoylethanolamine + H2O = dodecanoate + ethanolamine
